Pathway: L-valine biosynthesis
Organism: Brucella abortus biovar 1 (strain 9-941)

Class: Amino-acid biosynthesis

Sub-pathway: L-valine from pyruvate
Step 2 of 4: Ketol-acid reductoisomerase (NADP(+)), gene ilvC (BruAb1_1376), UniProt Q57CC7, EC 1.1.1.86
  (2R)-2,3-dihydroxy-3-methylbutanoate + NADP(+) = (2S)-2-acetolactate + NADPH + H(+) [RHEA:22068]
  (2R,3R)-2,3-dihydroxy-3-methylpentanoate + NADP(+) = (S)-2-ethyl-2-hydroxy-3-oxobutanoate + NADPH + H(+) [RHEA:13493]
  Cofactors: Mg(2+)
  Evidence for the pathway: by sequence model
Step 3 of 4: Dihydroxy-acid dehydratase, gene ilvD (BruAb1_0096), UniProt Q57FS2, EC 4.2.1.9
  (2R)-2,3-dihydroxy-3-methylbutanoate => 3-methyl-2-oxobutanoate + H2O [RHEA:24809]
  (2R,3R)-2,3-dihydroxy-3-methylpentanoate => (S)-3-methyl-2-oxopentanoate + H2O [RHEA:27694]
  Cofactors: [2Fe-2S] cluster, Mg(2+)
  Function: Functions in the biosynthesis of branched-chain amino acids. Catalyzes the dehydration of (2R,3R)-2,3-dihydroxy-3-methylpentanoate (2,3-dihydroxy-3-methylvalerate) into 2-oxo-3-methylpentanoate (2-oxo-3-methylvalerate) and of (2R)-2,3-dihydroxy-3-methylbutanoate (2,3-dihydroxyisovalerate) into 2-oxo-3-methylbutanoate (2-oxoisovalerate), the penultimate precursor to L-isoleucine and L-valine, respectively.
  Evidence for the pathway: by sequence model
